Organism: Actinobacillus pleuropneumoniae serotype 3 (strain JL03)

Member: N-acetylmuramic acid 6-phosphate etherase, gene murQ (APJL_1563), UniProt B0BRD0, EC 4.2.1.126
  N-acetyl-D-muramate 6-phosphate + H2O = N-acetyl-D-glucosamine 6-phosphate + (R)-lactate [RHEA:26410]
  Evidence for the pathway: by sequence model

Pathway: N-acetylmuramate degradation (amino-sugar metabolism) in Actinobacillus pleuropneumoniae serotype 3 (strain JL03).
